# 2'-deoxyinosine
Type: small molecule
Organism: Homo sapiens
Identifier: CHEBI:28997

Curated causal relations that act on it:
- PNP (Purine nucleoside phosphorylase) up-regulates the quantity of 2'-deoxyinosine (small molecule) by chemical modification.
  Evidence (PMID 35063692; Homo sapiens): Purine nucleoside phosphorylase (PNP) is a key enzyme in the purine salvage pathway. Inosine and guanosine and the respective deoxynucleosides are substrates of this enzyme. Adenosine and deoxyadenosine are mainly deaminated by adenosine deaminase respectively to inosine and deoxyinosine which are in turn catabolized by PNP
- hypoxanthine (small molecule) up-regulates the quantity of 2'-deoxyinosine (small molecule) as its precursor.
  Evidence (PMID 35063692; Homo sapiens): Purine nucleoside phosphorylase (PNP) is a key enzyme in the purine salvage pathway. Inosine and guanosine and the respective deoxynucleosides are substrates of this enzyme. Adenosine and deoxyadenosine are mainly deaminated by adenosine deaminase respectively to inosine and deoxyinosine which are in turn catabolized by PNP
- DGUOK (Deoxyguanosine kinase, mitochondrial) down-regulates the quantity of 2'-deoxyinosine (small molecule) by chemical modification.
  Evidence (PMID 17073823; Homo sapiens): DGUOK [dG (deoxyguanosine) kinase] is one of the two mitochondrial deoxynucleoside salvage pathway enzymes involved in precursor synthesis for mtDNA (mitochondrial DNA) replication. DGUOK is responsible for the initial rate-limiting phosphorylation of the purine deoxynucleosides, using a nucleoside triphosphate as phosphate donor.